# N2a-N2b:*-O1b:O3a-O3a
KEGG reaction class RC00086 (atom-type changes at the reaction centre, the different atoms and the matched atoms)

Substrate-product pairs:
Nitrite / Nitric oxide
Nitrite / Nitroxyl

Reactions:
Nitric oxide + H2O + Ferricytochrome c <=> Nitrite + Ferrocytochrome c + H+ (R00783)
Nitric oxide + H2O + Ferricytochrome c2 <=> Nitrite + Ferrocytochrome c2 + H+ (R00784)
Nitric oxide + H2O + Oxidized azurin <=> Nitrite + Reduced azurin + H+ (R00785)
Nitroxyl + 2 Ferrocytochrome c + Oxygen + H+ <=> Nitrite + 2 Ferricytochrome c + H2O (R10914)

Pathways:
Nitrogen metabolism (rn00910)
Metabolic pathways (rn01100)
Microbial metabolism in diverse environments (rn01120)
Nitrogen cycle (rn01310)

Orthologs:
nitrite reductase (NO-forming) [EC:1.7.2.1] (K00368)
nitrite reductase (NO-forming) / hydroxylamine reductase [EC:1.7.2.1 1.7.99.1] (K15864)
